Atrazine degradation in Geobacillus icigianus
Subsystem of Kulyashov2020 - Genome-Scale Metabolic Model for Geobacillus icigianus (BioModels BIOMD0000001091), a genome-scale metabolic model of Geobacillus icigianus. It holds 6 reactions and 18 genes.
The model assigns no subsystems; reactions are grouped by the KEGG pathway of their KEGG reaction, so a group may be only a fragment of its pathway.

1. rxn04779, EC 3.5.4.-
   Cyromazine + H2O + H+ <=> N-Cyclopropylammeline + NH3  (cytosol)
   Genes: EP10_05300

2. rxn04780, EC 3.5.4.-
   N-Cyclopropylammeline + H2O + H+ <=> N-Cyclopropylammelide + NH3  (cytosol)
   Genes: EP10_05300

3. rxn04781, EC 3.5.4.-
   N-Cyclopropylammelide + H2O + H+ <=> Cyanuric acid + Cyclopropylamine  (cytosol)
   Genes: EP10_05300

4. Urea amidohydrolase, EC 3.5.1.5
   H2O + 2 H+ + Urea => CO2 + 2 NH3  (cytosol)
   Genes: (EP10_06165 and EP10_06160 and EP10_06170) or (KFX34710.1 and EP10_06145 and KFX34712.1 and KFX34711.1 and KFX34709.1 and EP10_06155 and EP10_06140 and EP10_06150)

5. biuret amidohydrolase, EC 3.5.1.84
   Biuret + H2O <=> Allophanate + NH3  (cytosol)
   Genes: KFX31617.1 and EP10_01295 and KFX36470.1 and EP10_14285

6. urea-1-carboxylate amidohydrolase, EC 3.5.1.54
   Allophanate + H2O + 3 H+ => 2 CO2 + 2 NH3  (cytosol)
   Genes: EP10_16665 and EP10_16660